A KEGG ortholog group

## Diseases
  Spondylocostal dysostosis (H00517)

## Functional classification
  KEGG Orthology (KO) > Brite Hierarchies > Protein families: genetic information processing > Transcription factors
  Transcription factors > Eukaryotic type > Basic helix-loop-helix (bHLH) > Tal/Twist/Atonal/Hen, Mesp

The ortholog described above: mesoderm posterior
KEGG ortholog K09076
Symbol: MESP

## Genes in model organisms
  Homo sapiens (human): MESP2, MESP1
  Mus musculus (house mouse): Mesp1, Mesp2
  Rattus norvegicus (rat): Mesp2, Mesp1
  Danio rerio (zebrafish): mespbb, mespba
